# energy-coupling factor transport system substrate-specific component
KEGG ortholog K16924
Symbol: mtsT

## Functional classification
KEGG Orthology (KO) > Brite Hierarchies > Protein families: signaling and cellular processes > Transporters
Transporters > ABC transporters, prokaryotic type > Metallic cation, iron-siderophore and vitamin B12 transporters > Energy-coupling factor transporter

## Cross-references
COG: COG4720
TC: 3.A.1.29

## References
Rodionov DA et al. A novel class of modular transporters for vitamins in prokaryotes. J Bacteriol 191:42-51 (2009) PMID:18931129
